Pathway figure: Selective Histone Deacetylase 6 Inhibitor ACY-1215 in Cancer and Other Human Diseases
Paper: Role of Selective Histone Deacetylase 6 Inhibitor ACY-1215 in Cancer and Other Human Diseases. Jianglei Li, et al. Front Pharmacol. 2022;13:907981. PMC9149003, F4

Caption: Biological processes regulated by ACY-1215. (A) Acetylate tubulin and increase microtubule stability. (B) Acetylate GRP78, inhibit misfolded or unfolded protein in the aggregate pathway and inhibit protein degradation. (C) Acetylate HSP90 and reduce polyubiquitinated protein transportation. (D) Reduce tau hyperphosphorylation and promote clearance. (E) Reduce F-actin depended cell migration by deacetylating cortactin.
